Category: Ehlers-Danlos syndrome type 2
Organism: Homo sapiens
Source: DisGeNet, disease

Members (3):
COL1A1, COL5A1, COL5A2